MNXR190804: CDP nuclear transport

Reaction: CDP [side 1] = CDP [side 2]
Mass and charge balanced. Transport between compartments.

The same reaction in each source database:
- BiGG CDPtn (CDP nuclear transport): CDP C9H12N3O11P2 [nucleus] = CDP C9H12N3O11P2 [cytosol]
- BiGG EX_cdp_e (CDP(3-) exchange): CDP C9H12N3O11P2 [model boundary] = CDP C9H12N3O11P2 [extracellular]
- BiGG HMR_9019 (HMR 9019): CDP C9H12N3O11P2 [mitochondrion] = CDP C9H12N3O11P2 [cytosol]
- ModelSEED rxn09822 (CDP nuclear transport; CDP transport; CDPtn): CDP [inside] = CDP [outside]
- ModelSEED rxn29323 (TRANS-RXNAVI-26378.ce.brachyexp.CDP_CDP; CDP transport): CDP [outside] = CDP [inside]
- VMH HMR_9019: CDP [cytosol] => CDP [mitochondrion]
